# 6,7-dihydropteridine reductase
EC 1.5.1.34
Class: Oxidoreductases > Acting on the CH-NH group of donors > With NAD+ or NADP+ as acceptor
Systematic name: 5,6,7,8-tetrahydropteridine:NAD(P)+ oxidoreductase
Also called: 6,7-dihydropteridine:NAD(P)H oxidoreductase; DHPR; NAD(P)H:6,7-dihydropteridine oxidoreductase; NADH-dihydropteridine reductase; NADPH-dihydropteridine reductase; NADPH-specific dihydropteridine reductase; dihydropteridine (reduced nicotinamide adenine dinucleotide) reductase; dihydropteridine reductase; dihydropteridine reductase (NADH); 5,6,7,8-tetrahydropteridine:NAD(P)H+ oxidoreductase

## Reaction
a 5,6,7,8-tetrahydropteridine + NAD(P)+ = a 6,7-dihydropteridine + NAD(P)H + H+

## Reactions in KEGG
Dihydrobiopterin + NADH + H+ <=> Tetrahydrobiopterin + NAD+ (R01793)
Dihydrobiopterin + NADPH + H+ <=> Tetrahydrobiopterin + NADP+ (R01794)
Tetrahydropteridine + NAD+ <=> Dihydropteridine + NADH + H+ (R07354)
Tetrahydropteridine + NADP+ <=> Dihydropteridine + NADPH + H+ (R07355)

## Substrates
5,6,7,8-tetrahydropteridine; NAD+; NADP+

## Products
6,7-dihydropteridine; NADH; NADPH; H+

## Pathways
Folate biosynthesis (map00790)
Metabolic pathways (map01100)

## Comment
The substrate is the quinonoid form of dihydropteridine. Not identical with EC 1.5.1.3 dihydrofolate reductase.

## Orthologs
dihydropteridine reductase (QDPR, K00357): human QDPR
nitroreductase / dihydropteridine reductase (nfnB, nfsB, K10679): E. coli nfsB

## History
EC 1.5.1.34 created 1972 as EC 1.6.99.7, modified 1981 (EC 1.6.99.10 created 1978, incorporated 1981), transferred 2003 to EC 1.5.1.34

## References
Harano T. New diaphorases from Bombyx silkworm eggs. NADH/NADPH cytochrome c reductase activity mediated with 6,7-dimethyltetrahydropterin. Insect Biochem 2:385-399 (1972)
Hasegawa H. Dihydropteridine reductase from bovine liver. Purification, crystallization, and isolation of a binary complex with NADH. J Biochem (Tokyo) 81:169-77 (1977) PMID:191436
Kaufman S. Phenylalanine hydroxylase. Methods Enzymol 5:809-816 (1962)
Lind KE. Dihydropteridine reductase. Investigation of the specificity for quinoid dihydropteridine and the inhibition by 2,4-diaminopteridines. Eur J Biochem 25:560-2 (1972) PMID:4402916
Nakanishi N et al. A new enzyme, NADPH-dihydropteridine reductase in bovine liver. J Biochem (Tokyo) 81:681-5 (1977) PMID:16875
